Compound: Senecionine
KEGG compound C06176

[Properties]
- Formula: C18H25NO5
- Exact mass: 335.1733
- Mol weight: 335.39

[Reactions]
- Retronecine + 2 L-Isoleucine <=> Senecionine (R06726)
- Senecionine + NADPH + H+ + Oxygen <=> Senecionine N-oxide + NADP+ + H2O (R07373, EC 1.14.13.101)

[Pathways]
- Tropane, piperidine and pyridine alkaloid biosynthesis (map00960)
- Biosynthesis of alkaloids derived from ornithine, lysine and nicotinic acid (map01064)
- Biosynthesis of secondary metabolites (map01110)

[Classification]
- Phytochemical compounds > Alkaloids > Alkaloids derived from ornithine > Pyrrolizidine alkaloids
- Natural toxins > Phytotoxins > Alkaloids > Pyrrolizidine alkaloids

[Cross-references]
- CAS: 130-01-8
- PubChem: 8427
- ChEBI: 9107
- KNApSAcK: C00002116
- J-GLOBAL: J2.941F
